Pathway: nitrate reduction (assimilation)
Organism: Mannheimia succiniciproducens (strain KCTC 0769BP / MBEL55E)

Class: Nitrogen metabolism

Member: Cytochrome c-552, gene nrfA (MS1819), UniProt Q65RI4, EC 1.7.2.2
  6 Fe(III)-[cytochrome c] + NH4(+) + 2 H2O = 6 Fe(II)-[cytochrome c] + nitrite + 8 H(+) [RHEA:13089]
  Cofactors: Ca(2+), heme c
  Location: Periplasm
  Function: Catalyzes the reduction of nitrite to ammonia, consuming six electrons in the process.
  Evidence for the pathway: by sequence model
